Gene set: PROTOXYLEM
Species: Arabidopsis thaliana
Database: PlantGSEA
Description: PO:0000272 protoxylem
Collection: other

Genes (19):
- PARVUS (Nucleotide-diphospho-sugar transferases superfamily protein)
- MYB63 (myb domain protein 63)
- HP6 (histidine phosphotransfer protein 6)
- VND7 (vascular related NAC-domain protein 7)
- MYB69 (myb domain protein 69)
- MYB58 (myb domain protein 58)
- NAC073 (NAC domain containing protein 73)
- MYB46 (myb domain protein 46)
- NAC083 (NAC domain containing protein 83)
- BHLH32 (basic helix-loop-helix 32)
- KNAT7 (homeobox knotted-like protein)
- MYB85 (myb domain protein 85)
- MYB52 (myb domain protein 52)
- MYB54 (myb domain protein 54)
- LGT8 (glucosyl transferase family 8)
- AtMYB103 (myb domain protein 103)
- CLE20 (CLAVATA3/ESR-RELATED 20)
- AT4G28140 (Integrase-type DNA-binding superfamily protein)
- NAC010 (NAC domain containing protein 10)
